Enzyme: 2-methylfumaryl-CoA isomerase
EC 5.4.1.3
Class: Isomerases > Intramolecular transferases > Transferring acyl groups
Systematic name: 2-methylfumaryl-CoA 1,4-CoA-mutase
Also called: mesaconyl-CoA C1-C4 CoA transferase; Mct

Reaction
2-methylfumaryl-CoA = 3-methylfumaryl-CoA

Reactions in KEGG
2-Methylfumaryl-CoA <=> 3-Methylfumaryl-CoA (R09283)

Substrates
2-methylfumaryl-CoA

Products
3-methylfumaryl-CoA

Pathways
Carbon fixation pathways in prokaryotes (map00720)
Metabolic pathways (map01100)
Microbial metabolism in diverse environments (map01120)

Comment
The enzyme, purified from the bacterium Chloroflexus aurantiacus, acts as an intramolecular CoA transferase and does not transfer CoA to free mesaconate. It is part of the 3-hydroxypropanoate cycle for carbon assimilation.

Orthologs
2-methylfumaryl-CoA isomerase (mct, K14470)

History
EC 5.4.1.3 created 2014

References
Zarzycki J et al. Identifying the missing steps of the autotrophic 3-hydroxypropionate CO2 fixation cycle in Chloroflexus aurantiacus. Proc Natl Acad Sci U S A 106:21317-22 (2009) PMID:19955419
